# Bifunctional protein hldE (hldE, b3052, UniProt P76658); also called D-beta-D-heptose 7-phosphate kinase, D-beta-D-heptose 7-phosphotransferase, D-beta-D-heptose 1-phosphate adenosyltransferase

Organism: Escherichia coli K-12 MG1655
EC: 2.7.1.167, 2.7.7.70
General function: Involved in phosphotransferase activity, alcohol group as acceptor
Specific function: Catalyzes the ADP transfer to D-glycero-D-manno-heptose 1-phosphate, yielding ADP-D,D-heptose

## Reactions
D-glycero-beta-D-manno-heptose 1-phosphate + Adenosine triphosphate + Hydrogen ion => ADP-D-Glycero-D-manno-heptose + Pyrophosphate

## Pathways
ADP-L-glycero-Beta-D-manno-heptose biosynthesis (PW002095); Lipopolysaccharide biosynthesis (PW000831)

## Metabolites
Adenosine triphosphate; ADP; ADP-D-Glycero-D-manno-heptose; D-glycero-beta-D-manno-heptose 7-phosphate; D-Glycero-D-manno-heptose 1,7-bisphosphate; D-Glycero-D-manno-heptose 1-phosphate; D-Glycero-D-manno-heptose 7-phosphate; Hydrogen ion; Pyrophosphate

## Gene Ontology
Function: catalytic activity; nucleotidyltransferase activity; phosphotransferase activity, alcohol group as acceptor; transferase activity; transferase activity, transferring phosphorus-containing groups
Process: biosynthetic process; carbohydrate metabolic process; metabolic process; primary metabolic process

## References
PMID 9278503, PMID 16738553, PMID 11751812, PMID 16030223, PMID 10629197, PMID 18723842